Metabolite and miRNA changes associated with 3R4F CS-induced immune response
Multi-omics systems toxicology study of mouse lung assessing the effects of aerosols from two heat-not-burn tobacco products and cigarette smoke. Bjoern Titz, et al. Comput Struct Biotechnol J. 2020;18:1056-1073. PMC7218232, F5

Metabolite and miRNA changes associated with 3R4F CS-induced immune response. (A) Network enrichment analysis of the macrophage signaling network. The bars show the overall NPA based on transcriptomics data; error bars show the 95% confidence interval. Three statistical measures are shown: the red star indicates statistical significance with respect to biological replicates; the green star (o statistic) indicates significance with respect to permutation of genes downstream of the network nodes; and the blue star (k statistic) indicates significance with respect to permutation of the network topology (p < 0.05). (B) Itaconate metabolic pathway. Bar charts show log2 fold-change responses versus Sham, ordered and colored as in panel A. (C) Correlation between Irg1 mRNA expression and itaconate abundance. Blue line shows fit from the linear model, with the 95% confidence interval band in grey. The correlation coefficient (Corr) is indicated. (D) Top 10 correlations of Irg1 mRNA expression against all metabolites. (E) Top 10 correlations of itaconate abundance against all mRNAs. (F) Polyamine pathway, as in panel B. (G) Expression profiles for selected immune-related miRNAs. Log2 fold-changes versus Sham are color-coded, and statistical significance is indicated: *FDR-adjusted p value <0.01; XFDR-adjusted p value <0.05. (For interpretation of the references to color in this figure legend, the reader is referred to the web version of this article.)

Automatic matches of the figure's words to Homo sapiens gene names (unchecked): ACO1, ACO2, IDH2, IDH1, MPEG1, GATM, NOS2, ARG1, ARG2, OAT, ODC1, OTC, SAT2, SAT1, SRM, SMS, WG
